trehalose degradation

Organism: Saccharomyces cerevisiae S288C
Source: YeastPathways SGD 22.5

Identifier: TREDEG-YEAST-PWY
Synonyms: trehcat; trehalose degradation, low osmolarity; trehalose catabolism
Pathway class: Sugars Degradation
Linked pathways: β-D-glucopyranose -> glycolysis I (from glucose 6-phosphate)
Evidence: experimental
References: PMID 11152943

Summary:
Trehalose is a storage carbohydrate that can either be synthesized or obtained from the external environment. To be utilized as a carbon source, trehalase (EC:3.2.1.28) must convert trehalose and water into two molecules of glucose [PMID 11152943]. S. cerevisiae has two trehalase enzymes, one is an acid trehalase encoded by ATH1 [PMID 8764988] and the other is a neutral trehalase encoded by NTH1 [PMID 8444853]. The name "acid" or "neutral" are based on the optimal pH of each enzyme (pH 4.5-5.0 and pH 6.8-7.0, respectively) [PMID 11152943]. 

Each trehalase enzyme is active in a different subcellular location. Nth1p occurs as homodimer that is located in the cytoplasm, and is required for the hydrolysis of intracellular trehalose [PMID 15128531]. Intracellular trehalose either results from trehalose biosynthesis, or to a lesser degree from uptake of trehalose from the environment via the Mal11p transporter. Ath1p was originally predicted to be a vacuolar protein, but has been experimentally shown to mainly localize in the periplasmic space, with a small fraction also occurring in the cell wall [PMID 15128531]. Extracellular trehalose is hydrolysed into 2 glucose molecules by Ath1p [PMID 15128531].

Steps:
1. α,α-trehalose + H2O => β-D-glucopyranose + α-D-glucopyranose (EC 3.2.1.28; TREHALA-RXN)
   enzyme: alpha,alpha-trehalase, encoded by NTH2 (YBR001C); Km α,α-trehalose 10000 µM; evidence: experimental, PMID 18065618
   enzyme: trehalase, encoded by NTH1 (YDR001C); inhibited by EDTA, p-hydroxymercuribenzoate, EGTA, Hg2+; Km α,α-trehalose 34500 µM; evidence: experimental, PMID 2507544. Note: The enzyme was highly specific for α,α-trehalose. Activity was independent of Mg2+, Mn2+ and Ca2+. Polycations and polyanions were inhibitors of the enzyme [PMID 2507544].
   enzyme: trehalase, encoded by ATH1 (YPR026W); evidence: experimental, PMID 8764988

Genes (3): NTH2, NTH1, ATH1
